A compound

## Properties
* Formula: C12H20N4O7
* Exact mass: 332.1332
* Mol weight: 332.31

This compound is Zanamivir.
KEGG compound C08095

## Comment
* Same as: D00902

## Cross-references
* CAS: 139110-80-8
* PubChem: 10295
* PDB-CCD: ZMR[PDBj]
* NIKKAJI: J621.505J J680.760G
